Pathway figure: PLB regulates remodeling of epithelial adherens junctions pathway in SCC25 cells.Notes: SCC25 cells were treated with 5 μM PLB for 24 hours and the protein samples were subject to quantitative proteomic analysis
Paper: Plumbagin suppresses epithelial to mesenchymal transition and stemness via inhibiting Nrf2-mediated signaling pathway in human tongue squamous cell carcinoma cells. Shu-Ting Pan, et al. Drug Des Devel Ther. 2015;9:5511-5551. PMC4599573, F8
Candidate Homo sapiens genes, from OCR of the figure and alias matching: HGF, APC, RAN

Caption: PLB regulates remodeling of epithelial adherens junctions pathway in SCC25 cells.Notes: SCC25 cells were treated with 5 μM PLB for 24 hours and the protein samples were subject to quantitative proteomic analysis. Red indicates upregulation; green indicates downregulation. The intensity of green and red molecule colors indicates the degree of down or upregulation, respectively. Solid arrows indicate direct interaction. The arrow with white head indicates translocation. The arrow with gray head indicates activation, causation, expression, localization, membership, modification, molecular cleavage, phosphorylation, protein-DNA interactions, protein-RNA interactions, regulation of binding, transcription.Abbreviation: PLB, plumbagin.
